Causal activity model. Organism: Mus musculus.

1. activity of Diaph3 [PMID 24239357]
   is causally upstream of or within cytokinesis [PMID 24239357]

2. activity of Diaph3 [PMID 24239357]
   is causally upstream of or within in utero embryonic development [PMID 24239357]

3. activity of Diaph3 [PMID 24239357]
   is causally upstream of or within actin filament bundle assembly [PMID 24239357]

Gene products: Diaph3

Model: Diaph3 mouse PMID:24239357